Pathway figure: Putative Transcription Factor Genes Associated with Regulation of Carotenoid Biosynthesis in Chili Pepper Fruits Revealed by RNA-Seq Coexpression Analysis
Paper: Putative Transcription Factor Genes Associated with Regulation of Carotenoid Biosynthesis in Chili Pepper Fruits Revealed by RNA-Seq Coexpression Analysis. Maria Guadalupe Villa-Rivera, et al. Int J Mol Sci. 2022 Oct;23(19):11774. PMC9569626, F1
Candidate Homo sapiens genes, from OCR of the figure and alias matching: CCS

Caption: Chili pepper fruit carotenoid biosynthetic pathway. PSY (phytoene synthase), PDS (phytoene desaturase), Z-ISO (ζ-carotene isomerase), ZDS (ζ-carotene desaturase), CRTISO (carotene isomerase), LCYB (β-lycopene cyclase), LCYE (ε-lycopene cyclase), BCH (β-carotene hydroxylase), CYP (β-carotene hydroxylase cytochrome 450 types A and B), ZEP (zeaxanthin epoxidase), VDE (violaxanthin epoxidase), and CCS (capsanthin-capsorubin synthase). Modified from []. Colored rhombuses represent the color conferred by each carotenoid.
